TRNA-queuosine biosynthesis in Fusobacterium nucleatum subsp. nucleatum (strain ATCC 25586 / DSM 15643 / BCRC 10681 / CIP 101130 / JCM 8532 / KCTC 2640 / LMG 13131 / VPI 4355)

Class: tRNA modification

Member: S-adenosylmethionine:tRNA ribosyltransferase-isomerase, gene queA (FN1330), UniProt Q8R620, EC 2.4.99.17
  7-aminomethyl-7-carbaguanosine(34) in tRNA + S-adenosyl-L-methionine = epoxyqueuosine(34) in tRNA + adenine + L-methionine + 2 H(+) [RHEA:32155]
  Location: Cytoplasm
  Function: Transfers and isomerizes the ribose moiety from AdoMet to the 7-aminomethyl group of 7-deazaguanine (preQ1-tRNA) to give epoxyqueuosine (oQ-tRNA).
  Evidence for the pathway: by sequence model
Member: Queuine tRNA-ribosyltransferase, gene tgt (FN1481), UniProt Q8RDN0, EC 2.4.2.29
  7-aminomethyl-7-carbaguanine + guanosine(34) in tRNA = 7-aminomethyl-7-carbaguanosine(34) in tRNA + guanine [RHEA:24104]
  Cofactors: Zn(2+)
  Evidence for the pathway: by sequence model
